Data on one enzyme class from the literature (BRENDA)
Reaction: (Z)-2-methylureidoacrylate peracid + H2O = (Z)-2-methylperoxyaminoacrylate + Carbamate

Natural substrates and products:
- ureidoacrylate + H2O -> aminoacrylate + NH3 + CO2; Escherichia coli [Parales 2010]
- ureidoacrylate peracid + H2O -> peroxyaminoacrylate + NH3 + CO2; Escherichia coli, Escherichia coli JW5139 [Parales 2010, Kim 2010]

Substrates and products:
- in vitro RutB cleaves ureidoacrylate hydrolytically to release 2 mol of ammonium, malonic semialdehyde, and carbon dioxide; Escherichia coli, Escherichia coli JW5139 [Kim 2010]

Function:
- metabolism (RutB of the rut gene cluster is involved in the uracil catabolism, overview); Escherichia coli [Parales 2010]
- metabolism (functions of enzymes encoded in the rut gene cluster, overview); Escherichia coli [Kim 2010]

Variants:
- construction of diverse rutB-deficient strains, overview; Escherichia coli [Kim 2010]

pH optimum:
- 8.2 (assay at); Escherichia coli [Kim 2010]

Enzyme: EC 3.5.1.110: peroxyureidoacrylate/ureidoacrylate amidohydrolase.
Class: Hydrolases > Acting on carbon-nitrogen bonds, other than peptide bonds > In linear amides
Synonyms: RutB
BRENDA pathways: cyanate degradation
KEGG pathways: Nitrogen metabolism
MetaCyc pathways: L-citrulline degradation; allantoin degradation IV (anaerobic); cyanate degradation; cyanuric acid degradation I; cyanuric acid degradation II; uracil degradation III; urea degradation I
Protein:
- gene rutB; Escherichia coli [Parales 2010]
- rutB (P75897) (K-12, gene rutB); Escherichia coli, Escherichia coli JW5139 [Kim 2010]
Names used:
- RutB; Escherichia coli [Parales 2010, Kim 2010]

References:
[Parales 2010] Parales, R.; Ingraham, J. The surprising Rut pathway: An unexpected way to derive nitrogen from pyrimidines (2010), J. Bacteriol., 192, 4086-4088.
[Kim 2010] Kim, K.S.; Pelton, J.G.; Inwood, W.B.; Andersen, U.; Kustu, S.; Wemmer, D.E. The Rut pathway for pyrimidine degradation: novel chemistry and toxicity problems (2010), J. Bacteriol., 192, 4089-4102.